Phosphatidylglycerophosphate (1-(11Z)-octadecenoyl,2-hexadecanoyl, 18:1(11Z)/16:0) (cpd30495) in ModelSEED biochemistry

Formed in:
- H2O [inside] + ATP [inside] + Phosphatidylglycerophosphate (1-(11Z)-octadecenoyl,2-hexadecanoyl, 18:1(11Z)/16:0) [inside] => ADP [inside] + Phosphate [inside] + H+ [inside] + Phosphatidylglycerophosphate (1-(11Z)-octadecenoyl,2-hexadecanoyl, 18:1(11Z)/16:0) [outside] (rxn34444)
- Glycerol-3-phosphate + CDP-1-(9Z)-octadecenoyl,2-hexadecanoyl-sn-glycerol <=> CMP + Phosphatidylglycerophosphate (1-(11Z)-octadecenoyl,2-hexadecanoyl, 18:1(11Z)/16:0) (rxn35177)
Consumed in:
- H2O + Phosphatidylglycerophosphate (1-(11Z)-octadecenoyl,2-hexadecanoyl, 18:1(11Z)/16:0) <=> Phosphate + 2 H+ + Phosphatidylglycerol (1-(11Z)-octadecenoyl,2-hexadecanoyl, 18:1(11Z)/16:0) (rxn35173)